beta-D-Galactosyl-(1->4)-[alpha-L-fucosyl-(1->3)]-N-acetyl-D-glucosaminyl-R
KEGG compound C01311
Also called: 1,4-beta-D-Galactosyl-(alpha-1,3-L-fucosyl)-N-acetyl-D-glucosaminyl-R

## Properties
- Formula: C20H34NO15R

## Reactions
- GDP-L-fucose + beta-D-Galactosyl-(1->4)-N-acetyl-beta-D-glucosaminyl-R <=> GDP + beta-D-Galactosyl-(1->4)-[alpha-L-fucosyl-(1->3)]-N-acetyl-D-glucosaminyl-R (R03519, EC 2.4.1.152)

## Comment
- Generic compound in reaction hierarchy

## Cross-references
- PubChem: 4526
- ChEBI: 137941
